F2RL1: pathway-derived functional interactions
Reactome functional interaction network. Organism: Homo sapiens.

F2RL1 is acted on by [catalysis, shared input] CYSLTR1, CYSLTR2.
F2RL1 is acted on by [expression control] EP300.
F2RL1 is functionally linked, without direction, to [same complex, shared input] F2, GNA11, GNA14, GNA15, GNAQ, GNB1, GNG2.